Relations of Homo sapiens GDP-L-fucose(2-) in Recon X, through Pathway Commons
These relations were computed from reaction records, so a cited paper may support only one of the underlying steps.

GDP-L-fucose(2-) is produced from GDP-4-dehydro-6-deoxy-alpha-D-mannose(2-) [PMID 2428310, 9603974, 10410995]; L-fucopyranose 1-phosphate.
GDP-L-fucose(2-) is used to produce L-fucopyranose 1-phosphate; N(4)-\{N-acetyl-beta-D-glucosaminyl-(1->2)-alpha-D-mannosyl-(1->3)-[N-acetyl-beta-D-glucosaminyl-(1->2)-alpha-D-mannosyl-(1->6)]-beta-D-mannosyl-(1->4)-N-acetyl-beta-D-glucosaminyl-(1->4)-[alpha-L-fucosyl-(1->6)]-N-acetyl-beta-D-glucosaminyl\}-L-asparagine [PMID 14514715]; alpha-D-GalNAc-(1->3)-[alpha-L-Fuc-(1->2)]-beta-D-Gal-(1->3)-[alpha-L-Fuc-(1->4)]-beta-D-GlcNAc-(1->3)-beta-D-Gal-(1->4)-beta-D-Glc-(1->1')-Cer [PMID 1977660, 12424536, 12493760]; alpha-Fuc-(1->2)-[alpha-Fuc-(1->2)-beta-Gal-(1->3)-alpha-GalNAc-(1->3)]-beta-Gal-(1->4)-beta-GlcNAc-(1->3)-beta-Gal-(1->4)-beta-Glc-(1<->1')-Cer [PMID 2118655]; alpha-L-Fuc-(1->2)-beta-D-Gal-(1->4)-[alpha-L-Fuc-(1->3)]-beta-D-GlcNAc-(1->3)-beta-D-Gal-(1->4)-beta-D-Glc-(1->1')-Cer [PMID 10386598]; alpha-L-Fuc-(1->2)-beta-D-Gal-(1->4)-beta-D-GlcNAc-(1->3)-[alpha-L-Fuc-(1->2)-beta-D-Gal-(1->4)-beta-D-GlcNAc-(1->6)]-beta-D-Gal-(1->4)-beta-D-GlcNAc-(1->3)-beta-D-Gal-(1->4)-beta-D-Glc-(1<->1')-Cer [PMID 2118655, 10386598]; alpha-L-Fuc-(1->2)-beta-D-Gal-(1->4)-beta-D-GlcNAc-(1->3)-beta-D-Gal-(1->4)-beta-D-Glc-(1->1')-Cer [PMID 2118655]; alpha-L-Fuc-(1->2)-beta-D-Gal-(1->4)-beta-D-GlcNAc-(1->3)-beta-D-Gal-(1->4)-beta-D-GlcNAc-(1->3)-beta-D-Gal-(1->4)-beta-D-Glc-(1->1')-Cer [PMID 2118655]; alpha-Neu5Ac-(2->3)-beta-D-Gal (1->4)-[alpha-L-Fuc-(1->3)]-beta-D-GlcNAc-(1->3)-beta-D-Gal-(1->4)-beta-D-Glc-(1<->1')-Cer [PMID 10386598]; beta-D-Gal-(1->4)-[alpha-L-Fuc-(1->3)]-beta-D-GlcNAc-(1->3)-beta-D-Gal-(1->4)-beta-D-GlcNAc-(1->3)-beta-D-Gal-(1->4)-beta-D-Glc-(1<->1')-Cer [PMID 10386598]; beta-D-Gal-(1->4)-beta-D-GlcNAc-(1->3)-[alpha-L-Fuc-(1->2)-beta-D-Gal-(1->4)-beta-D-GlcNAc-(1->6)]-beta-D-Gal-(1->4)-beta-D-GlcNAc-(1->3)-beta-D-Gal-(1->4)-beta-D-Glc-(1<->1')-Cer [PMID 10386598]; beta-D-Gal-(1->4)-beta-D-GlcNAc-(1->3)-beta-D-Gal-(1->4)-[alpha-L-Fuc-(1->3)]-beta-D-GlcNAc-(1->3)-beta-D-Gal-(1->4)-beta-D-Glc-(1<->1')-Cer [PMID 10386598].
GDP-L-fucose(2-) reacts with Diphosphate; alpha-D-Gal-(1->3)-beta-D-Gal-(1->4)-beta-D-GlcNAc-(1->3)-beta-D-Gal-(1->4)-beta-D-Glc-(1<->1')-Cer [PMID 1977660, 12424536, 12493760]; alpha-D-GalNAc-(1->3)-[alpha-L-Fuc-(1->2)]-beta-D-Gal-(1->3)-beta-D-GlcNAc-(1->3)-alpha-D-Gal-(1->4)-beta-D-Gal-(1->4)-beta-D-Glc-(1->1')-Cer [PMID 2118655]; alpha-D-GalNAc-(1->3)-[alpha-L-Fuc-(1->2)]-beta-D-Gal-(1->3)-beta-D-GlcNAc-(1->3)-beta-D-Gal-(1->4)-beta-D-Glc-(1->1')-Cer [PMID 1977660, 12424536, 12493760]; alpha-D-Galp-(1->3)-[alpha-L-Fucp-(1->2)]-beta-D-Galp-(1->3)-beta-D-GlcpNAc-(1->3)-beta-D-Galp-(1->4)-beta-D-Glcp-(1->1')-Cer [PMID 1977660, 12424536, 12493760]; alpha-L-Fuc-(1->2)-beta-D-Gal-(1->4)-beta-D-GlcNAc-(1->3)-[alpha-L-Fuc-(1->2)-beta-D-Gal-(1->4)-beta-D-GlcNAc-(1->6)]-beta-D-Gal-(1->4)-beta-D-GlcNAc-(1->3)-beta-D-Gal-(1->4)-beta-D-Glc-(1<->1')-Cer [PMID 10386598]; alpha-L-Fuc-(1->2)-beta-D-Gal-(1->4)-beta-D-GlcNAc-(1->3)-beta-D-Gal-(1->4)-beta-D-Glc-(1->1')-Cer [PMID 10386598]; alpha-L-Fuc-(1->2)-beta-D-Gal-(1->4)-beta-D-GlcNAc-(1->3)-beta-D-Gal-(1->4)-beta-D-GlcNAc-(1->3)-beta-D-Gal-(1->4)-beta-D-Glc-(1->1')-Cer [PMID 10386598]; alpha-Neup5NAc-(2->3)-beta-D-Galp-(1->4)-beta-D-GlcpNAc-(1->3)-beta-D-Galp-(1->4)-beta-D-Glcp-(1<->1')-Cer [PMID 10386598]; beta-D-Gal-(1->4)-[alpha-L-Fuc-(1->3)]-beta-D-GlcNAc-(1->3)-beta-D-Gal-(1->4)-beta-D-GlcNAc-(1->3)-beta-D-Gal-(1->4)-beta-D-Glc-(1<->1')-Cer [PMID 10386598]; beta-D-Gal-(1->4)-beta-D-GlcNAc-(1->3)-[alpha-L-Fuc-(1->2)-beta-D-Gal-(1->4)-beta-D-GlcNAc-(1->6)]-beta-D-Gal-(1->4)-beta-D-GlcNAc-(1->3)-beta-D-Gal-(1->4)-beta-D-Glc-(1<->1')-Cer [PMID 10386598]; beta-D-Gal-(1->4)-beta-D-GlcNAc-(1->3)-beta-D-Gal-(1->4)-beta-D-GlcNAc-(1->3)-beta-D-Gal-(1->4)-beta-D-GlcNAc-(1->3)-beta-D-Gal-(1->4)-beta-D-Glc-(1<->1')-Cer [PMID 10386598]; beta-D-Galp-(1->3)-beta-D-GalpNAc-(1->3)-alpha-D-Galp-(1->4)-beta-D-Galp-(1->4)-beta-D-Glcp-(1<->1')-Cer; beta-D-galactosyl-(1->4)-N-acetyl-beta-D-glucosaminyl-(1->3)-beta-D-galactosyl-(1->4)-beta-D-glucosylceramide [PMID 2118655, 10386598]; poly(N-acetyllactosamine) [PMID 2118655, 10386598].